Reaction: O2 + Eugenol <-> 2 H2O + Oxidized donor (SABIO-RK)

Trametes hirsuta: laccase (EC 1.10.3.2), Lac (B2L9C1). Source: Purification and characterization of the constitutive form of laccase from the basidiomycete Coriolus hirsutus and effect of inducers on laccase synthesis (PMID 9693088).
  - Eugenol + O2 => H2O + Oxidized donor; rate law Michaelis-Menten; pH 4.9, 25 °C; Km(Eugenol) 4.49e-05 M, concentration(unknown compound) 2.5e-07 M, concentration(O2) 0.00026 M, kcat/Km(Eugenol) 9.33e+06 M^-1 s^-1, kcat 427.8 s^-1